Biotransformation rule bt0356: Tetracyclohepta-6-ene-5-one derivative -> 3-Hydroxy-9,10-secoandrosta-1,3,5-triene-9-one derivative (EAWAG-BBD)

Tetracycloheptadecan-5-one derivative -> 3-Hydroxy-9,10-secoandrosta-1,3,5-triene-9-one derivative
Tetracycloheptadec-7-en-5-ol derivative -> 3-Hydroxy-9,10-secoandrosta-1,3,5-triene-9-one derivative
Aerobic Likelihood: Neutral
EAWAG-BBD Reaction(s):
Not found
Comments:
This rule handles several steps in steroid metabolism, based on Horinuchi et al. (2005) and Phillip (2011). It includes oxidation, aromatization and spontaneous ring cleavage.